Echinopsine
KEGG compound C10663

Properties:
  Formula: C10H9NO
  Exact mass: 159.0684
  Mol weight: 159.18

Classification:
  Phytochemical compounds > Alkaloids > Alkaloids derived from tryptophan and anthranilic acid > Quinoline alkaloids

Cross-references:
  CAS: 83-54-5
  PubChem: 12846
  ChEBI: 4749
  KNApSAcK: C00002154
  NIKKAJI: J10.608I
